sil1 (ZFIN:ZDB-GENE-160113-49)
GO-CAM causal activity model. Organism: Danio rerio.

Annotated activities:
- sil1 acts causally upstream of or within skeletal muscle fiber development [mutant phenotype: PMID 27792754]
- sil1 acts causally upstream of or within eye development [mutant phenotype: PMID 27792754]